Ptp4a2: innate immunity interactions
Curated in InnateDB. Organism: Mus musculus.

- Complex of 291 interactors (physical association; G3bp1 rna, Mug1 rna, Sepsecs rna, Kif24 rna, Rtn3 rna, Tmem210 rna, Bpifb5 rna, Bcas1 rna, Mamld1 rna, 4933411K16Rik rna, Mfge8 rna, Tead3 rna, Cope rna, P4htm rna, Dnttip1 rna, Rab11fip2 rna, Dnajc10 rna, Src rna, Fbxo28 rna, Fstl4 rna, Mrpl15 rna, Zc3h10 rna, Mob3b rna, Mt4 rna, Bdkrb1 rna, Hmox1 rna, 6030452D12Rik rna, Ubr3 rna, Ikbke rna, Ctnna1 rna, Dcaf7 rna, Kndc1 rna, Camk1g rna, Dcaf5 rna, Hira rna, Ranbp2 rna, Kpnb1 rna, Mink1 rna, BC025446 rna, 1700019G17Rik rna, Ddx17 rna, Taar9 rna, Pgf rna, Mapk8ip2 rna, Rps2 rna, Slc25a4 rna, Chid1 rna, Slc25a1 rna, Pycrl rna, Tmprss3 rna, Gm6460 rna, Draxin rna, Tnxb rna, Fus rna, Rangap1 rna, Stk17b rna, Gtpbp6 rna, Fgfr4 rna, Miox rna, 2310061C15Rik rna, Tnrc6c rna, Nlrc5 rna, Epn1 rna, Dlst rna, Neu1 rna, Asb13 rna, Rere rna, Luc7l2 rna, Srsf1 rna, Ccnc rna, Ebf4 rna, Chd4 rna, Mknk2 rna, Hadh rna, Scarf2 rna, 2310036O22Rik rna, Acsf2 rna, Cxcr4 rna, Ddi2 rna, Mtch2 rna, Zfp692 rna, Ifngr2 rna, March6 rna, Rundc3a rna, Snhg3 rna, Kpna2 rna, Sox15 rna, BC005537 rna, Hdac10 rna, Pcsk7 rna, Npm3 rna, Pfkl rna, Gabarap rna, Serpina10 rna, Ddx51 rna, Sdk2 rna, Csnk1g2 rna, Pi4ka rna, Rnf115 rna, Sumo3 rna, Gnpat rna, Masp2 rna, Tbrg4 rna, Vamp2 rna, Sdf2l1 rna, Alg9 rna, Cth rna, Parvg rna, Tssk5 rna, Sh3rf1 rna, Zranb2 rna, Sec24c rna, Recql5 rna, Psmd6 rna, Parl rna, Rsl24d1 rna, Rnf5 rna, Mdn1 rna, Rab4b rna, Rexo1 rna, Thumpd3 rna, Atp13a2 rna, Pou2af1 rna, Timm23 rna, Chd3 rna, Tmbim6 rna, Ifrd2 rna, Srsf5 rna, Gnas rna, Smg5 rna, Hnrnpab rna, Mal rna, Pex19 rna, Srpr rna, Rnf4 rna, Olfr1163 rna, Traf2 rna, Bap1 rna, Aspa rna, Shisa5 rna, Acaca rna, Ddx50 rna, Olfr684 rna, Rbx1 rna, Coq6 rna, Dtnb rna, Eif4g1 rna, Morc2a rna, Opn5 rna, Anapc2 rna, Lrrc33 rna, Rabggtb rna, Pdia6 rna, Tcf3 rna, Glt8d1 rna, Wdr61 rna, Inhbb rna, Adnp2 rna, Ilf3 rna, Ubp1 rna, Ranbp3 rna, R3hdm1 rna, Mcm7 rna, Xrn2 rna, Hiat1 rna, Mcm4 rna, Pa2g4 rna, P2rx4 rna, Dand5 rna, Slc29a1 rna, Elovl1 rna, Ccna2 rna, Rbm38 rna, Dtymk rna, Appbp2 rna, ORF61 rna, Mef2d rna, Mkrn1 rna, Tkt rna, Ddx49 rna, Dgkz rna, Amy1 rna, Nat10 rna, Ankzf1 rna, Cabin1 rna, Ptp4a2 rna, Lactb2 rna, Pml rna, Imp3 rna, Polr2d rna, Bst2 rna, Emd rna, 2010204K13Rik rna, D4Wsu53e rna, Lrrc71 rna, Rcl1 rna, Arhgap23 rna, Ahcy rna, Bhlhe40 rna, Cyb5r1 rna, Bag3 rna, Ivns1abp rna, Lphn1 rna, Ak2 rna, Spcs3 rna, Tug1 rna, Nedd8 rna, B4galt1 rna, Pitpnm2 rna, 2410001C21Rik rna, Actc1 rna, Rasal1 rna, Rnf123 rna, TDPOZ1 rna, 1300001I01Rik rna, Xrcc6bp1 rna, Rer1 rna, Cyb5b rna, Pcnp rna, Stmn1 rna, Nup62 rna, Gna11 rna, Ncapd2 rna, Dpp7 rna, Vipas39 rna, Arfgap1 rna, Cd72 rna, Mll2 rna, Klhdc2 rna, Mll3 rna, Rmnd1 rna, 2810008D09Rik rna, Wdr77 rna, Slc35c2 rna, Tlk2 rna, Pdcd6 rna, Irf3 rna, Rgl2 rna, Rrnad1 rna, Clk1 rna, BC005624 rna, Zcchc17 rna, Fermt3 rna, Dync1li1 rna, Ing4 rna, Ace rna, Mettl22 rna, Tef rna, Dnaja3 rna, Pafah1b3 rna, Pdcd11 rna, Atp2a1 rna, Sall1 rna, Ctsa rna, Atg4d rna, Rbm6 rna, Slc25a12 rna, Psmb7 rna, Dctn2 rna, Ino80 rna, Chtop rna, Fbxl3 rna, Bmi1 rna, Csnk1d rna, Arl1 rna, Clcn4-2 rna, Tuba3a rna, Oxct1 rna, Trim25 rna, Tbc1d23 rna, Pnp rna, Mbtd1 rna, Trim11 rna, Akt3 rna, Kif1c rna, Prpsap1 rna, Smap2 rna, Larp1 rna, Olfr456 rna, Supt4h1 rna, Spata2 rna, Uhrf1bp1l rna, Sae1 rna). rna immunoprecipitation, B cell, spleen, PMID 23553835